New biologics and small molecules in inflammatory bowel disease: an update
New biologics and small molecules in inflammatory bowel disease: an update. João Sabino, et al. Therap Adv Gastroenterol. 2019;12:1756284819853208. PMC6537282, F1

The JAK-STAT signaling pathway is involved in several processes.This figure was made with Servier Medical Art templates, which are licensed under a Creative Commons Attribution 3.0 Unported License: https://smart.servier.com.The presence of the ligand leads to receptor dimerization. Subsequently, JAK transphosphorylation takes place which allows for STAT recruitment and phosphorylation. Once phosphorylated, STATs will make dimers, which will translocate and promote transcription in the nucleus. Different JAK combinations will lead to different effects. Several JAK inhibitors are being studied in inflammatory bowel disease.EPO, erythropoietin; GM-CSF, granulocyte-macrophage colony-stimulating factor; IFN, interferon; IL, interleukin; JAK, Janus kinase; P, phosphorylated; STAT, signal transducer and activator of transcription protein; TPO, thrombopoietin.

Possible Homo sapiens genes, matched automatically to the figure's text: TPO, EPO, AK3
